Indapamide Action Pathway
Source: PathBank, through Pathway Commons. Organism: Homo sapiens.
Pathway Commons derived these pairs by rule from the database's reactions. Any PMIDs belong to those reactions, and may not test the pair.

Binary relations derived from the pathway's reactions:
- Each of ATP1A1, ATP1A2, ATP1A3, ATP1A4, ATP1B1, ATP1B2, ATP1B3 catalyses a step that precedes the step catalysed by SCN5A, SCNN1A, SCNN1B, SCNN1D, SCNN1G [PMID 1309946, 1325650, 2430951, 2477373, 2559024, 2838329 and 51 more]; SLC12A1 [PMID 2430951, 2477373, 2559024, 2838329, 7629105, 8640224 and 17 more]; SLC12A3 [PMID 2430951, 2477373, 2559024, 2838329, 8528245, 8670281 and 16 more]; SLC12A6 [PMID 2430951, 2477373, 2559024, 2838329, 8663127, 8798450 and 20 more]; SLC1A1 [PMID 2430951, 2477373, 2559024, 2838329, 7521911, 7791878 and 22 more]; SLC38A4 [PMID 1348489, 1376926, 7534987, 8833915, 8954799, 9159180 and 12 more]; SLC3A2 [PMID 1348489, 1376926, 2430951, 2477373, 2559024, 2838329 and 31 more]; SLC6A20 [PMID 2430951, 2477373, 2559024, 2838329, 8798450, 8833915 and 16 more]; SLC7A6 [PMID 2430951, 2477373, 2559024, 2838329, 8798450, 8833915 and 16 more]; SLC7A7 [PMID 2430951, 2477373, 2559024, 2838329, 8798450, 8833915 and 19 more]; SNTA1, SNTB1, SNTB2.
- CLCNKA catalyses a step that precedes the step catalysed by SLC12A1 [PMID 1315307, 1321750, 1379744, 1664410, 1849271, 2155780 and 51 more]; SLC12A3 [PMID 1315307, 1321750, 1379744, 1664410, 1849271, 2155780 and 51 more]; SLC6A20.
- CLIC2 catalyses a step that precedes the step catalysed by SLC12A1, SLC12A3, SLC6A20.
- FXYD2 catalyses a step that precedes the step catalysed by SCN5A, SCNN1A, SCNN1B, SCNN1D, SCNN1G [PMID 1309946, 1325650, 2430951, 2477373, 2559024, 2838329 and 51 more]; SLC12A1 [PMID 2430951, 2477373, 2559024, 2838329, 7629105, 8640224 and 11 more]; SLC12A3 [PMID 2430951, 2477373, 2559024, 2838329, 8528245, 8798450 and 11 more]; SLC12A6 [PMID 2430951, 2477373, 2559024, 2838329, 8663127, 8798450 and 13 more]; SLC1A1 [PMID 2430951, 2477373, 2559024, 2838329, 7521911, 7791878 and 18 more]; SLC38A4, SNTA1, SNTB1, SNTB2; SLC3A2, SLC7A7 [PMID 2430951, 2477373, 2559024, 2838329, 8798450, 8918259 and 13 more]; SLC6A20 [PMID 2430951, 2477373, 2559024, 2838329, 8798450, 8918259 and 9 more]; SLC7A6 [PMID 2430951, 2477373, 2559024, 2838329, 8798450, 8918259 and 9 more].
- HCN4 catalyses a step that precedes the step catalysed by SCN5A, SCNN1A, SCNN1B, SCNN1D, SCNN1G, SLC12A3, SLC12A6, SLC1A1, SLC38A4, SLC3A2, SLC6A20, SLC7A6, SLC7A7, SNTA1, SNTB1, SNTB2; SLC12A1 [PMID 7629105, 8640224, 9023774, 9230439, 9355073, 9452476 and 55 more].
- Each of SCN5A, SCNN1A, SCNN1B, SCNN1D, SCNN1G catalyses a step that precedes the step catalysed by ATP1A1, ATP1A2, ATP1A3, ATP1A4, ATP1B1, ATP1B2, ATP1B3, FXYD2 [PMID 1309946, 1325650, 2430951, 2477373, 2559024, 2838329 and 51 more]; HCN4.
- SLC12A1 catalyses a step that precedes the step catalysed by ATP1A1, ATP1A2, ATP1A3, ATP1A4, ATP1B1, ATP1B2, ATP1B3 [PMID 2430951, 2477373, 2559024, 2838329, 7629105, 8640224 and 15 more]; CLCNKA [PMID 1315307, 1321750, 1379744, 1664410, 1849271, 2155780 and 49 more]; CLIC2; FXYD2 [PMID 2430951, 2477373, 2559024, 2838329, 7629105, 8640224 and 9 more]; HCN4 [PMID 7629105, 8640224, 9023774, 9230439, 9452476, 9831708 and 53 more]; SLC12A6 [PMID 7629105, 8640224, 8663127, 10187864, 10347194, 10600773 and 7 more].
- SLC12A3 catalyses a step that precedes the step catalysed by ATP1A1, ATP1A2, ATP1A3, ATP1A4, ATP1B1, ATP1B2, ATP1B3 [PMID 2430951, 2477373, 2559024, 2838329, 8528245, 8670281 and 14 more]; CLCNKA [PMID 1315307, 1321750, 1379744, 1664410, 1849271, 2155780 and 49 more]; CLIC2, HCN4; FXYD2 [PMID 2430951, 2477373, 2559024, 2838329, 8528245, 8798450 and 9 more]; SLC12A6 [PMID 8528245, 8663127, 8670281, 8812482, 10187864, 10347194 and 7 more].
- SLC12A6 catalyses a step that precedes the step catalysed by ATP1A1, ATP1A2, ATP1A3, ATP1A4, ATP1B1, ATP1B2, ATP1B3 [PMID 2430951, 2477373, 2559024, 2838329, 8663127, 8798450 and 19 more]; FXYD2 [PMID 2430951, 2477373, 2559024, 2838329, 8663127, 8798450 and 12 more]; HCN4; SLC12A1 [PMID 7629105, 8640224, 8663127, 9355073, 9585600, 10187864 and 8 more]; SLC12A3 [PMID 8528245, 8663127, 8670281, 8812482, 10187864, 10347194 and 8 more]; SLC6A20 [PMID 8663127, 10187864, 10347194, 10600773, 12657561, 12739168 and 6 more].
- SLC1A1 catalyses a step that precedes the step catalysed by ATP1A1, ATP1A2, ATP1A3, ATP1A4, ATP1B1, ATP1B2, ATP1B3 [PMID 2430951, 2477373, 2559024, 2838329, 7521911, 7791878 and 19 more]; FXYD2 [PMID 2430951, 2477373, 2559024, 2838329, 7521911, 7791878 and 15 more]; HCN4.
- SLC38A4 catalyses a step that precedes the step catalysed by ATP1A1, ATP1A2, ATP1A3, ATP1A4, ATP1B1, ATP1B2, ATP1B3 [PMID 1348489, 1376926, 7534987, 8833915, 8954799, 9159180 and 12 more]; FXYD2, HCN4.
- SLC3A2 catalyses a step that precedes the step catalysed by ATP1A1, ATP1A2, ATP1A3, ATP1A4, ATP1B1, ATP1B2, ATP1B3 [PMID 1348489, 1376926, 2430951, 2477373, 2559024, 2838329 and 27 more]; FXYD2 [PMID 2430951, 2477373, 2559024, 2838329, 8798450, 8918259 and 9 more]; HCN4.
- SLC6A20 catalyses a step that precedes the step catalysed by ATP1A1, ATP1A2, ATP1A3, ATP1A4, ATP1B1, ATP1B2, ATP1B3 [PMID 2430951, 2477373, 2559024, 2838329, 8798450, 8833915 and 15 more]; CLCNKA, CLIC2, HCN4; FXYD2 [PMID 2430951, 2477373, 2559024, 2838329, 8798450, 8918259 and 8 more]; SLC12A6 [PMID 8663127, 10187864, 10347194, 10600773, 12657561, 12739168 and 6 more].
- SLC7A6 catalyses a step that precedes the step catalysed by ATP1A1, ATP1A2, ATP1A3, ATP1A4, ATP1B1, ATP1B2, ATP1B3 [PMID 2430951, 2477373, 2559024, 2838329, 8798450, 8833915 and 16 more]; FXYD2 [PMID 2430951, 2477373, 2559024, 2838329, 8798450, 8918259 and 9 more]; HCN4.
- SLC7A7 catalyses a step that precedes the step catalysed by ATP1A1, ATP1A2, ATP1A3, ATP1A4, ATP1B1, ATP1B2, ATP1B3 [PMID 2430951, 2477373, 2559024, 2838329, 8798450, 8833915 and 15 more]; FXYD2 [PMID 2430951, 2477373, 2559024, 2838329, 8798450, 8918259 and 9 more]; HCN4.
- Each of SNTA1, SNTB1, SNTB2 catalyses a step that precedes the step catalysed by ATP1A1, ATP1A2, ATP1A3, ATP1A4, ATP1B1, ATP1B2, ATP1B3, FXYD2, HCN4.
- Each of ATP1A1, ATP1A2, ATP1A3, ATP1A4, ATP1B1, ATP1B2, ATP1B3 controls transport of the chemical sodium(1+) [PMID 2430951, 2477373, 2559024, 2838329, 8798450, 8918259 and 7 more]; potassium(1+) [PMID 2430951, 2477373, 2559024, 2838329, 8798450, 8833915 and 10 more].
- CLCNKA controls transport of the chemical chloride [PMID 1315307, 1321750, 1379744, 1664410, 1849271, 2155780 and 47 more].
- CLIC2 controls transport of the chemical chloride.
- FXYD2 controls transport of the chemical potassium(1+), sodium(1+) [PMID 2430951, 2477373, 2559024, 2838329, 8798450, 8918259 and 7 more].
- HCN4 controls transport of the chemical sodium(1+); potassium(1+) [PMID 9023774, 9230439, 9452476, 9831708, 10025409, 10219239 and 51 more].
- Each of SCN5A, SCNN1A, SCNN1B, SCNN1D, SCNN1G controls transport of the chemical sodium(1+) [PMID 1309946, 1325650, 7720699, 8626462, 8987816, 9037075 and 38 more].
- SLC12A1 controls transport of the chemical chloride, potassium(1+) [PMID 7629105, 8640224, 10617769, 12657561, 12739168]; sodium(1+) [PMID 7629105, 8640224].
- SLC12A3 controls transport of the chemical chloride [PMID 8528245, 8670281, 8812482, 12739168]; sodium(1+) [PMID 8528245, 8812482].
- SLC12A6 controls transport of the chemical chloride, potassium(1+) [PMID 8663127, 10187864, 10347194, 10600773, 12106695, 12368912 and 3 more].
- SLC14A2 controls transport of the chemical urea [PMID 2490366, 7989337, 8063771, 8559252, 8647271, 8806637 and 14 more].
- SLC1A1 controls transport of the chemical L-alpha-amino acid; sodium(1+) [PMID 7521911, 7791878, 7859077, 7914198, 9108121, 11242046 and 2 more].
- SLC22A2 controls transport of the chemical organic cation.
- SLC22A6 controls transport of the chemical indapamide, organic anion.
- SLC38A4 controls transport of the chemical L-alpha-amino acid, sodium(1+).
- Each of SLC3A1, SLC7A9 controls transport of the chemical L-cysteine.
- SLC3A2 controls transport of the chemical L-alpha-amino acid, amino acid; sodium(1+) [PMID 9878049, 10903140].
- SLC4A1 controls transport of the chemical hydrogencarbonate [PMID 2594752, 3015590, 7506871, 7530501, 7683425, 7923606 and 11 more].
- SLC6A20 controls transport of the chemical chloride [PMID 15632147, 18195088, 18400692, 19184091, 19657969]; proline; sodium(1+) [PMID 15632147].
- Each of SLC7A5, SLC7A8 controls transport of the chemical amino acid.
- Each of SLC7A6, SLC7A7 controls transport of the chemical L-alpha-amino acid; sodium(1+) [PMID 9878049, 10903140].
- Each of SNTA1, SNTB1, SNTB2 controls transport of the chemical sodium(1+).
- Found in complexes with one another: ATP1A1, ATP1A2, ATP1A3, ATP1A4, ATP1B1, ATP1B2, ATP1B3, FXYD2 [PMID 14681455, 18075585, 19542013, 21228272, 25772291, 35803952 and 1 more].
- Found in complexes with one another: SLC3A2, SLC7A5 [PMID 9751058, 14681455, 30867591, 33758168].
- Found in complexes with one another: SLC3A2, SLC7A6 [PMID 10903140, 11311135, 14681455, 23940088, 36830670].
- Found in complexes with one another: SLC3A2, SLC7A7 [PMID 9878049, 11311135, 14681455, 23940088, 36830670].
- Found in complexes with one another: SLC3A2, SLC7A8 [PMID 11507094, 14681455, 33758168, 36310334].
- Found in complexes with one another: SCNN1A, SCNN1B, SCNN1D, SCNN1G [PMID 7499195, 12136275, 14681455, 15821171, 16423824, 21775436 and 1 more].
- Found in complexes with one another: SLC3A1, SLC7A9 [PMID 14681455, 32494597, 32817565].

Genes (36): ATP1A1, ATP1A2, ATP1A3, ATP1A4, ATP1B1, ATP1B2, ATP1B3, CLCNKA, CLIC2, FXYD2, HCN4, SCN5A, SCNN1A, SCNN1B, SCNN1D, SCNN1G, SLC12A1, SLC12A3, SLC12A6, SLC14A2, SLC1A1, SLC22A2, SLC22A6, SLC38A4, SLC3A1, SLC3A2, SLC4A1, SLC6A20, SLC7A5, SLC7A6, SLC7A7, SLC7A8, SLC7A9, SNTA1, SNTB1, SNTB2
Small molecules (12): L-alpha-amino acid; L-cysteine; amino acid; chloride; hydrogencarbonate; indapamide; organic anion; organic cation; potassium(1+); proline; sodium(1+); urea